Organism: Escherichia coli (strain K12)

Sub-pathway: L-seryl-tRNA(Sec) from L-serine and tRNA(Sec)
Step 1 of 1: Serine--tRNA ligase, gene serS (b0893), UniProt P0A8L1, EC 6.1.1.11
  tRNA(Ser) + L-serine + ATP = L-seryl-tRNA(Ser) + AMP + diphosphate + H(+) [RHEA:12292]
  tRNA(Sec) + L-serine + ATP = L-seryl-tRNA(Sec) + AMP + diphosphate + H(+) [RHEA:42580] PMID:7537870
  Location: Cytoplasm

Sub-pathway: selenocysteinyl-tRNA(Sec) from L-seryl-tRNA(Sec) (bacterial route)
Step 1 of 1: L-seryl-tRNA(Sec) selenium transferase, gene selA (b3591), UniProt P0A821, EC 2.9.1.1
  L-seryl-tRNA(Sec) + selenophosphate + H(+) = L-selenocysteinyl-tRNA(Sec) + phosphate [RHEA:22728] PMID:2007585
  Cofactors: pyridoxal 5'-phosphate
  Location: Cytoplasm
  Function: Converts seryl-tRNA(Sec) to selenocysteinyl-tRNA(Sec) required for selenoprotein biosynthesis. Requires selenophosphate as the selenium-donor molecule.

Pathway: selenocysteinyl-tRNA(Sec) biosynthesis (aminoacyl-trna biosynthesis) in Escherichia coli (strain K12).
